Pathway figure: G-Protein-coupled Estrogen Receptor 1 Agonist G-1 Perturbs Sunitinib Resistance-related Phosphoproteomic Signatures in Renal Cell Carcinoma
Paper: G-Protein-coupled Estrogen Receptor 1 Agonist G-1 Perturbs Sunitinib Resistance-related Phosphoproteomic Signatures in Renal Cell Carcinoma. SHAO-KUAN CHEN, et al. Cancer Genomics Proteomics. 2021 May-Jun;18(3):207-220. PMC8126328, F1
Candidate Homo sapiens genes, from OCR of the figure and alias matching: FXR2, USP10, PPP2R5D, EIF4G2, PRKCD, RICTOR, PAK4, TSC1, VCL, NUCLEOLIN, TH, EIF4G1, RPS6, PRKAA1, MTOR, SET, TSC2, AKT1S1, PRKCI, PPP2CA, EPHA2, ANXA1, PRKCA, CAV1, TLN1, ATF2, SND1, FLNB, MYH9, RPLP2, GIGYF2, RBM39, NEXN, RPTOR, JUN, RAB14, GRB10, LRRFIP2, EGFR, MAP2K2, HSP90AA1, CRTC2, PRKCE, CAV2, ABL1, EPS15, SRC, RAF1, HSP90AB1, PFKFB3, ACTN4, FLNA, PAK2, FLNC, MYLK, PAK1, PXN, NCK1, MYL12A, ARHGAP35, EPN1, CSF1, PPP1R12A

Caption: Figure 4. G-Protein-coupled estrogen receptor 1 agonist G-1 perturbed phosphorylation networks. Significantly altered selected phosphosites were analyzed by PhosphoPath. Enriched phosphorylation networks from vascular endothelial growth factor A-vascular endothelial growth factor receptor 2 (VEGFA-VEGFR2) pathway (A), focal adhesion-phosphoinositide 3-kinase-protein kinase B-mammalian target of rapamycin (PIK3-AKT-mTOR) signaling pathway (B), and cell-cycle checkpoint (C) are shown. The relative expression of each phosphosite is indicated by small colored boxes from left to right in: Sunitinib-resistant (SunR), G-1-treated parental, G-1-treated SunR vs. untreated SunR, and G-1-treated SunR 786-O cells, with red and green colors denoting up-regulation and down-regulation, respectively
